RRN3 (SGD:S000001608)
GO-CAM causal activity model. Organism: Saccharomyces cerevisiae S288C.

Annotated activities:
- RRN3 has RNA polymerase I core binding [PMID 11032814]
- RRN3 has RNA polymerase I core binding; input RPA43 [PMID 11032814]
- RRN3 has RNA polymerase I general transcription initiation factor activity [PMID 11032814]
- RRN3 has RNA polymerase I general transcription initiation factor binding; input RRN6 [PMID 11032814]
- RRN3 has RNA polymerase I general transcription initiation factor binding [PMID 11032814]
- RRN3 acts in transcription initiation at RNA polymerase I promoter [PMID 8670901]
- RRN3 has rDNA binding [PMID 23393135]
Other statements:
- RRN3 (located in nucleolus) [PMID 19416370]